An enzyme class
Reactions measured:
- H+ + 3-Dehydro-L-gulonate 6-phosphate <-> CO2 + L-Xylulose 5-phosphate

EC 4.1.1.85, 3-dehydro-L-gulonate-6-phosphate decarboxylase (SABIO-RK enzyme)
Other names: 3-dehydro-L-gulonate-6-phosphate carboxy-lyase (L-xylulose-5-phosphate-forming); 3-keto-L-gulonate 6-phosphate decarboxylase; UlaD; SgaH; SgbH; KGPDC; 3-dehydro-L-gulonate-6-phosphate carboxy-lyase
Class: Lyases > Carbon-carbon lyases > carboxy-lyases